Organism: Salmonella arizonae (strain ATCC BAA-731 / CDC346-86 / RSK2980)

Sub-pathway: N-formimidoyl-L-glutamate from L-histidine
Step 1 of 3: Histidine ammonia-lyase, gene hutH (SARI_02135), UniProt A9MJE9, EC 4.3.1.3
  L-histidine = trans-urocanate + NH4(+) [RHEA:21232]
  Location: Cytoplasm
  Evidence for the pathway: by sequence model
Step 2 of 3: Urocanate hydratase, gene hutU (SARI_02136), UniProt A9MJF0, EC 4.2.1.49
  4-imidazolone-5-propanoate = trans-urocanate + H2O [RHEA:13101]
  Cofactors: NAD(+)
  Location: Cytoplasm
  Function: Catalyzes the conversion of urocanate to 4-imidazolone-5-propionate.
  Evidence for the pathway: by sequence model
Step 3 of 3: Imidazolonepropionase, gene hutI (SARI_02139), UniProt A9MJF3, EC 3.5.2.7
  4-imidazolone-5-propanoate + H2O = N-formimidoyl-L-glutamate [RHEA:23660]
  Cofactors: Zn(2+), Fe(3+)
  Location: Cytoplasm
  Function: Catalyzes the hydrolytic cleavage of the carbon-nitrogen bond in imidazolone-5-propanoate to yield N-formimidoyl-L-glutamate. It is the third step in the universal histidine degradation pathway.
  Evidence for the pathway: by sequence model

Sub-pathway: L-glutamate from N-formimidoyl-L-glutamate (hydrolase route)
Step 1 of 1: Formimidoylglutamase, gene hutG (SARI_02138), UniProt A9MJF2, EC 3.5.3.8
  N-formimidoyl-L-glutamate + H2O = formamide + L-glutamate [RHEA:22492]
  Cofactors: Mn(2+)
  Evidence for the pathway: by sequence model

Pathway: L-histidine degradation into L-glutamate (amino-acid degradation) in Salmonella arizonae (strain ATCC BAA-731 / CDC346-86 / RSK2980).
